Drug group: Filgotinib
KEGG drug group DG01991

Class
* Anti-inflammatory
* DG01985  Disease modifying anti-rheumatic drug (DMARD)
* DG02020  JAK inhibitor
* Metabolizing enzyme substrate
* DG02970  CES substrate
* DG03241  CES1 substrate
* DG03192  CES2 substrate

Members
* D10871  Filgotinib (USAN/INN)
* D10872  Filgotinib hydrochloride (USAN)
* D11106  Filgotinib maleate (JAN/USAN)  <JP>

Comment
* ATC code: L04AF04
